Reactions and enzymes of one metabolic pathway
- ditrans,polycis-undecaprenyl-diphosphate synthase [(2E,6E)-farnesyl-diphosphate specific] (EC 2.5.1.31) [Escherichia coli K-12 ispU];  (EC 2.5.1.M1): (2E,6E)-farnesyl diphosphate + 8 isopentenyl diphosphate = 8 diphosphate + ditrans,octacis-undecaprenyl diphosphate
   note: 8-step reaction   see R05555+R08748+R08749+R08750+R08751+R08752+R08753+R07269; natural substrates
   ids: KEGG R06447; MetaCyc RXN-8999,RXN-9138; SABIO-RK 12133; BRENDA BR47468
- undecaprenyl-diphosphate phosphatase (EC 3.6.1.27) [Escherichia coli K-12 pgpB, uppP, ybjG; Bacillus subtilis subsp. subtilis str. 168 bcrC, uppP]; phosphatidylglycerophosphatase (EC 3.1.3.27) [Homo sapiens PTPMT1; Mus musculus Ptpmt1; Saccharomyces cerevisiae S288C GEP4; Escherichia coli K-12 pgpA, pgpB, pgpC; Arabidopsis thaliana PGPP1, PTPMT1, PTPMT2; Bacillus subtilis subsp. subtilis str. 168 pgpB, pgpP]: ditrans,octacis-undecaprenyl diphosphate + H2O = ditrans,octacis-undecaprenyl phosphate + phosphate
   note: natural substrates
   ids: KEGG R05627; MetaCyc UNDECAPRENYL-DIPHOSPHATASE-RXN; SABIO-RK 5225; BRENDA BR22817
Gene names in square brackets are Swiss-Prot proteins with that EC number.

Pathway: di-trans,poly-cis-undecaprenyl phosphate biosynthesis (MetaCyc pathway; reactions matched in BKMS-react)